# Nuclear Pore Complex (NPC)
Organism: Homo sapiens
Source: TCDB, family

Members (88):
A8K3Z5, AAAS, AHCTF1, CCNB1, CCNB2, CCND1, CDK1, CSE1L, CTIF, DDX19A, DDX19B, DDX3X, DUX1, DUX4, E5RHX8, EIF5A, EIF5A2, EIF5AL1, ENY2, GLE1, IPO11, IPO13, IPO4, IPO5, IPO7, IPO8, IPO9, KPNA1, KPNA2, KPNA3, KPNA4, KPNA5, KPNA6, KPNB1, MCM3AP, MVP, MX2, MYO1C, NDC1, NEK6, NEK7, NEK9, NPAP1, NPIPA1, NUP107, NUP133, NUP153, NUP155, NUP160, NUP188
NUP205, NUP210, NUP214, NUP35, NUP37, NUP42, NUP43, NUP50, NUP54, NUP58, NUP62, NUP85, NUP88, NUP93, NUP98, POM121, POM121B, POM121C, RAE1, RANBP17, RANBP2, RANGAP1, SEC13, SEH1L, SENP2, SUN1, SUN2, TMEM201, TMX2, TNKS, TNPO1, TNPO2, TPR, XPO1, XPO4, XPO5, XPO7, XPOT